Left side:
- 6-deoxocastasterone: CHEBI:20712; formula C28H50O4, charge 0; SMILES CC(C)[C@H](C)[C@@H](O)[C@H](O)[C@@H](C)[C@H]1CC[C@H]2[C@@H]3CC[C@H]4C[C@H](O)[C@H](O)C[C@]4(C)[C@H]3CC[C@]12C
- reduced [NADPH--hemoprotein reductase]: GENERIC:11964; reactive part FMNH2 (CHEBI:57618)
- O2 [dioxygen]: CHEBI:15379; formula O2, charge 0; SMILES O=O
Right side:
- 6alpha-hydroxycastasterone [6α-hydroxycastasterone]: CHEBI:20760; formula C28H50O5, charge 0; SMILES CC(C)[C@H](C)[C@@H](O)[C@H](O)[C@@H](C)[C@H]1CC[C@H]2[C@@H]3C[C@H](O)[C@H]4C[C@H](O)[C@H](O)C[C@]4(C)[C@H]3CC[C@]12C
- oxidized [NADPH--hemoprotein reductase]: GENERIC:11965; reactive part FMN (CHEBI:58210)
- H2O [water]: CHEBI:15377; formula H2O, charge 0; SMILES O
- H(+) [hydron]: CHEBI:15378; formula H, charge 1; SMILES [H+]
Reaction SMILES (left to right): [H][C@@]12CC[C@]3([H])[C@]([H])(CC[C@@]4(C)[C@@]3([H])CC[C@]4([H])[C@H](C)[C@@H](O)[C@H](O)[C@@H](C)C(C)C)[C@@]1(C)C[C@@H](O)[C@@H](O)C2.CC1=C(C)C=C2C(=C1)NC1=C(NC(=O)NC1=O)N2C[C@H](O)[C@H](O)[C@H](O)COP(=O)([O-])[O-].O=O>>[H][C@@]12C[C@H](O)[C@@]3([H])C[C@H](O)[C@H](O)C[C@]3(C)[C@@]1([H])CC[C@@]1(C)[C@@]2([H])CC[C@]1([H])[C@H](C)[C@@H](O)[C@H](O)[C@@H](C)C(C)C.CC1=C(C)C=C2C(=C1)/N=C1/C(=O)[N-]C(=O)N=C1N2C[C@H](O)[C@H](O)[C@H](O)COP(=O)([O-])[O-].[H]O[H].[H+]
Status: approved, chemically balanced.

Enzymes curated in Swiss-Prot (5 proteins, 3 organisms):
- Arabidopsis thaliana (Mouse-ear cress): CYP85A2, Cytochrome P450 85A2 (Q940V4; physiological direction left-to-right; experimental; PMID:11402205); CYP85A1, Cytochrome P450 85A1 (Q9FMA5; physiological direction left-to-right; experimental; PMID:11402205)
- Brachypodium distachyon (Purple false brome) (Trachynia distachya): CYP85A1, Cytochrome P450 85A1 (I1GQE7; physiological direction left-to-right; experimental; PMID:32146811)
- Solanum lycopersicum (Tomato) (Lycopersicon esculentum): CYP85A1, Cytochrome P450 85A1 (Q43147; physiological direction left-to-right; experimental; PMID:15710611); CYP85A3, Cytochrome P450 85A3 (Q50LE0; physiological direction left-to-right; experimental; PMID:15710611)

Literature: PMID:11402205, PMID:15710611, PMID:16024588, PMID:9990098

These participants make up RHEA:69875: 6-deoxocastasterone + reduced [NADPH--hemoprotein reductase] + O2 = 6alpha-hydroxycastasterone + oxidized [NADPH--hemoprotein reductase] + H2O + H(+)
Cross-references: MetaCyc RXN-778; KEGG R07450
Comment: RHEA:69875 part of RHEA:70031
